Automatic matches of the figure's words to Homo sapiens gene names (unchecked): HT, TGFB1, SMAD4, C6

Caption: The role of different pathways in regulating claudin proteins. Typically, several factors can trigger the downregulation of Claudin protein, such as the TGFβ-1/Smad-4 pathway, HIF-1, HtrA, and miRNA. However, Claudin-2 shows great improvement in UC, which can lead to leaky diarrhea
Paper: Mast cell-derived exosomes and claudin regulation in ulcerative colitis: emerging insights and therapeutic potential. Shao-han Li, et al. Nanoscale Adv. 2025 Sep 10;7(21). PMC12516517, F4
Pathway figure: Mast cell-derived exosomes and claudin regulation in ulcerative colitis: emerging insights and therapeutic potential
